# branched primary-alkylsulfatase
EC 3.1.6.22
Class: Hydrolases > Acting on ester bonds > Sulfuric-ester hydrolases
Systematic name: branched primary-alkyl sulfate ester sulfohydrolase
Also called: DP1 (gene name); type III branched primary-alkylsulfatase

[Reaction]
- 2-butyloctyl sulfate + H2O = 2-butyloctan-1-ol + sulfate

[Reactions in KEGG]
- 2-Butyloctyl sulfate + H2O <=> 2-Butyloctan-1-ol + Sulfate (R12798)

[Substrates]
- 2-butyloctyl sulfate; H2O

[Products]
- 2-butyloctan-1-ol; sulfate

[Comment]
- Sulfatase enzymes are classified as type I, in which the key catalytic residue is 3-oxo-L-alanine, type II, which are non-heme iron-dependent dioxygenases, or type III, whose catalytic domain adopts a metallo-beta-lactamase fold and binds two zinc ions as cofactors. This enzyme belongs to the type III family. The enzyme, characterized from a Pseudomonas strain, is specific for branched primary-alkyl sulfate esters and does not act on linear substrates such as dodecyl sulfate. cf. EC 3.1.6.1, arylsulfatase (type I), EC 1.14.11.77, alkyl sulfatase, EC 3.1.6.19, (R)-specific secondary-alkylsulfatase (type III) and EC 3.1.6.21, linear primary-alkylsulfatase.

[History]
- EC 3.1.6.22 created 2021

[References]
- Ellis AJ et al. Novel alkylsulfatases required for biodegradation of the branched primary alkyl sulfate surfactant 2-butyloctyl sulfate. Appl Environ Microbiol 68:31-6 (2002) PMID:11772605
- Toesch M et al. Microbial alkyl- and aryl-sulfatases: mechanism, occurrence, screening and stereoselectivities. Appl Microbiol Biotechnol 98:1485-96 (2014) PMID:24352732
